Left side:
- (9Z)-octadecenoate [oleate]: CHEBI:30823; formula C18H33O2, charge -1; SMILES CCCCCCCC/C=C\CCCCCCCC(=O)[O-]
- O2 [dioxygen]: CHEBI:15379; formula O2, charge 0; SMILES O=O
Right side:
- 10-hydroperoxy-(8E)-octadecenoate [10-hydroperoxy-8E-octadecenoate]: CHEBI:77755; formula C18H33O4, charge -1; SMILES CCCCCCCCC(/C=C/CCCCCCC(=O)[O-])OO
Reaction SMILES (left to right): CCCCCCCC/C=C\CCCCCCCC(=O)[O-].O=O>>CCCCCCCCC(/C=C/CCCCCCC(=O)[O-])OO
Status: approved, chemically balanced.

Enzymes curated in Swiss-Prot (1 proteins, 1 organisms):
- Pyricularia oryzae (strain 70-15 / ATCC MYA-4617 / FGSC 8958) (Rice blast fungus) (Magnaporthe oryzae): MGG_10859, Bifunctional dioxygenase (DOX)-epoxy alcohol synthase (EAS) (G4N2X9; physiological direction left-to-right; experimental; PMID:25121983)

Literature: PMID:25121983

These participants make up RHEA:75635: (9Z)-octadecenoate + O2 = 10-hydroperoxy-(8E)-octadecenoate
General form of 1 reaction(s):
- (9Z)-octadecenoate + O2 = (8E,10S)-10-hydroperoxy-octadeca-8-enoate (RHEA:37907)
